Organism: Arabidopsis thaliana
Source: AraCyc PMN 17

Reactions in order:
1. cycloartenol + NADPH + H+ => cycloartanol + NADP+ (EC 1.3.1.72)
   no enzyme is linked to this step in the database
2. cycloartanol + a ferrocytochrome b5 + dioxygen + H+ => (3β,9β)-4α-demethyl-4α-carboxy-9,19-cyclolanost-3-ol + a ferricytochrome b5 + H2O (EC 1.14.18.9)
   no enzyme is linked to this step in the database
3. (3β,9β)-4α-demethyl-4α-carboxy-9,19-cyclolanost-3-ol + NAD+ => 31-norcycloartanone + NADH + CO2 (EC 1.1.1.418)
   enzyme: sterol-4-alpha-carboxylate 3-dehydrogenase (decarboxylating), encoded by AT3BETAHSD/D2 (AT2G26260); evidence: PMID 16835224. Note: The bifunctional Arabidopsis protein encoded by gene 3β-HSD/D2 was shown to complement the yeast strain erg26 deficient in Erg26p which requires ergosterol or cholesterol supplementation for viability [PMID 16835224]. Note: the last seven terminal amino acids of the cloned sequence were replaced with the KKID sequence for efficient targeting of the recombinant protein to the Saccharomyces ER. The activity of the enzyme was also assessed by partial purification of the recombinant protein in the form of microsomal preparations. NAD+ was used a cofactor. A variety of substrates were assayed. It was determined that the enzyme could catalyze both the dehydrogenation and decarboxylation of a number of 3β-hydroxy-4-carboxysterols leading to the formation of their corresponding 3-oxo-C4-decarboxylated products. In addition, it was assessed that the 3-α-configuration was dehydrogenated although with a 50-fold lower activity than its 3β epimer [PMID 16835224].
   enzyme: 3beta-hydroxysteroid-dehydrogenase/decarboxylase isoform 1, encoded by AT3BETAHSD/D1 (AT1G47290); evidence: PMID 16835224. Note: The bifunctional Arabidopsis protein encoded by gene 3β-HSD/D1 was shown to complement the yeast strain erg26 deficient in Erg26p which requires ergosterol or cholesterol supplementation for viability [PMID 16835224]. Note: the last seven terminal amino acids of the cloned sequence were replaced with the KKID sequence for efficient targeting of the recombinant protein to the Saccharomyces ER. The activity of the enzyme was also assessed by partial purification of the recombinant protein in the form of microsomal preparations. NAD+ was used a cofactor. A variety of substrates were assayed. It was determined that the enzyme could catalyze both the dehydrogenation and decarboxylation of a number of 3β-hydroxy-4-carboxysterols leading to the formation of their corresponding 3-oxo-C4-decarboxylated products. In addition, it was assessed that the 3-α-configuration was dehydrogenated although with a 50-fold lower activity than its 3β epimer [PMID 16835224].
4. 31-norcycloartanone + NADPH + H+ => 31-norcycloartanol + NADP+ (EC 1.1.1.270)
   no enzyme is linked to this step in the database
5. 31-norcycloartanol => 4α,14α-dimethyl-cholesta-8-enol (EC 5.5.1.9)
   enzyme: cycloeucalenol cycloisomerase, encoded by CPI1 (AT5G50375); evidence: PMID 10788449. Note: In plants, sterol biosynthesis occurs via the cyclization of epoxysqualene to the pentacyclic cycloartenol. Plants, therefore, must isomerizes the cyclopropane ring to form Δ8 tetracycles present in the tetracyclic sterols. This two-enzyme route differs from sterol biosynthesis in animals and fungi which only require the one-step cyclization of oxidosqualene to the tetracyclic Δ8-triterpene lanosterol. In plants, the conversion of the pentacyclic cycloeucalenol to the tetracyclic obtusifoliol is achieved by the enzyme cycloeucalenol cycloisomerase. The Arabidopsis CPI1 gene was cloned and used in recombinant yeast where it was shown to have a cycloeucalenol cycloisomerase activity [PMID 10788449].
6. 4α,14α-dimethyl-cholesta-8-enol + dioxygen + a reduced [NADPH-hemoprotein reductase] => 4α-methyl-cholesta-8,14-dienol + formate + H2O + an oxidized [NADPH-hemoprotein reductase] + H+ (EC 1.14.14.154)
   no enzyme is linked to this step in the database
7. 4α-methyl-cholesta-8,14-dienol + NADPH + H+ => 4α-methyl-5α-cholesta-8-en-3-ol + NADP+ (EC 1.3.1.70)
   no enzyme is linked to this step in the database
8. 4α-methyl-5α-cholesta-8-en-3-ol <=> 4α-methyl-5α-cholest-7-en-3β-ol (EC 5.3.3.5)
   no enzyme is linked to this step in the database
9. 4α-methyl-5α-cholest-7-en-3β-ol + a ferrocytochrome b5 + dioxygen + H+ => 4α-carboxy-5α-cholest-7-en-3β-ol + a ferricytochrome b5 + H2O (EC 1.14.18)
   no enzyme is linked to this step in the database
10. 4α-carboxy-5α-cholest-7-en-3β-ol + NAD+ => lathosterone + NADH + CO2 (EC 1.1.1.418)
   enzyme: sterol-4-alpha-carboxylate 3-dehydrogenase (decarboxylating), encoded by AT3BETAHSD/D2 (AT2G26260); evidence: PMID 16835224. Note: The bifunctional Arabidopsis protein encoded by gene 3β-HSD/D2 was shown to complement the yeast strain erg26 deficient in Erg26p which requires ergosterol or cholesterol supplementation for viability [PMID 16835224]. Note: the last seven terminal amino acids of the cloned sequence were replaced with the KKID sequence for efficient targeting of the recombinant protein to the Saccharomyces ER. The activity of the enzyme was also assessed by partial purification of the recombinant protein in the form of microsomal preparations. NAD+ was used a cofactor. A variety of substrates were assayed. It was determined that the enzyme could catalyze both the dehydrogenation and decarboxylation of a number of 3β-hydroxy-4-carboxysterols leading to the formation of their corresponding 3-oxo-C4-decarboxylated products. In addition, it was assessed that the 3-α-configuration was dehydrogenated although with a 50-fold lower activity than its 3β epimer [PMID 16835224].
   enzyme: 3beta-hydroxysteroid-dehydrogenase/decarboxylase isoform 1, encoded by AT3BETAHSD/D1 (AT1G47290); evidence: PMID 16835224. Note: The bifunctional Arabidopsis protein encoded by gene 3β-HSD/D1 was shown to complement the yeast strain erg26 deficient in Erg26p which requires ergosterol or cholesterol supplementation for viability [PMID 16835224]. Note: the last seven terminal amino acids of the cloned sequence were replaced with the KKID sequence for efficient targeting of the recombinant protein to the Saccharomyces ER. The activity of the enzyme was also assessed by partial purification of the recombinant protein in the form of microsomal preparations. NAD+ was used a cofactor. A variety of substrates were assayed. It was determined that the enzyme could catalyze both the dehydrogenation and decarboxylation of a number of 3β-hydroxy-4-carboxysterols leading to the formation of their corresponding 3-oxo-C4-decarboxylated products. In addition, it was assessed that the 3-α-configuration was dehydrogenated although with a 50-fold lower activity than its 3β epimer [PMID 16835224].
11. lathosterone + NADPH + H+ => lathosterol + NADP+ (EC 1.1.1.270)
   no enzyme is linked to this step in the database
12. lathosterol + 2 ferrocytochrome b5 + dioxygen + 2 H+ => 7-dehydrocholesterol + 2 ferricytochrome b5 + 2 H2O (EC 1.14.19.20)
   no enzyme is linked to this step in the database
13. 7-dehydrocholesterol + NADPH + H+ => cholesterol + NADP+ (EC 1.3.1.21)
   enzyme: sterol Δ⁷ reductase, encoded by DWF5 (AT1G50430); evidence: PMID 10758495, 8631902. Note: Mutant Arabidopsis plants with lesions in the DWF5 gene were shown to be deficient in the Δ7 reduction step converting 5-dehydroepisterol to 24-methylenecholesterol [PMID 10758495]. When expressed into yeast, the DWF5 gene was shown to encode a sterol Δ7 reductase which, whilst being highly specific for the Δ7-bond reduction in a Δ5,7 structure, can tolerate a large variety of sterol side chains [PMID 8631902]. It was emphasized that this enzymes lacks any Δ8-, Δ14-, Δ24(25)-, or Δ24(28)-reductase activities. It was also noted that the yeast strains encoding DWF5 were highly resistant to the antifungal polyene drug nystatin (up to 80 μg/ml compared to 2 μg/ml for the parental strain) [PMID 8631902].

Genes (4): 3BETAHSD/D2, 3BETAHSD/D1, CPI1, DWF5

The pathway described above is: cholesterol biosynthesis (plants, early side-chain reductase)

Identifier: PWY18C3-1
Pathway class: Sterol Biosynthesis
Linked pathways: cycloartenol -> cycloartenol biosynthesis
References: PMID 25217510, 21902244, 17090106, 26671544, 23717318, 11519011, 11125077, 20935049

Summary:
Until fairly recently the biosynthesis of cholesterol in plants was poorly understood and only a few enzymes involved in this pathway had been characterized [PMID 25217510]. On the other hand, this pathway has been elucidated in much more detail in animals (see for instance superpathway of cholesterol biosynthesis) [PMID 21902244]. Cholesterol has been found in plants at much lower concentrations than in animals (i.e. 1-2% of the total sterols) but can accumulate to significant higher levels in Solanaceae. The more prominent sterols in plants, which have been investigated in more detail are the phytosterols (C24-alkylsterols) (see phytosterol biosynthesis (plants)). The observation that cholesterol level and steroidal glycoalkaloid biosynthesis in potato appeared to be connected confirmed previous results and laid the foundation to studies that implicated the involvement of cholesterol in the biosynthesis of steroidal glycoalkaloids [PMID 23473422]. Because of their adverse effects in human diet steroidal glycoalkaloids are considered a health threat [PMID 17090106], a fact which in view of the advantageous pharmaceutical properties of steroidal glycoalkaloids resulted in considerable efforts to elucidate the underlying pathways of cholesterol, α-tomatine in tomato (see solasodine and soladulcidine biosynthesis, α-tomatine biosynthesis) [PMID 22180624, 23788733] and α-chaconine and α-solanine in potato (see α-solanine/α-chaconine biosynthesis) [PMID 16298403, 17157337]. Furthermore, cholesterol is an important component of membranes and protective surface layers and gives rise to phytoecdysteroids [PMID 11393511, 25556315]. The finding that cholesterol is usually present in plants in only diminutive amounts but rises to significant higher levels in members of the Solaneceae family suggests that the biosynthesis of cholesterol in those species might be distinct from that of other plants. For instance, in Nicotiana benthamiana the level of cholesterol reaches up to 12% of the total sterols [PMID 26671544]. The cholesterol biosynthetic pathway is the gateway to various steroids and vitamins, e.g. vitamin D3 (see vitamin D3 biosynthesis) [PMID 23717318]. Metabolic intermediates such as cycloartenol and desmosterol are branching points that either give way to plant C-24 alkylsterols (see phytosterol biosynthesis (plants)) or cholesterol. The flux into different pathways depends on the activity of basically two enzymes competing for those substrates, i.e. the sterol C-24 methyltransferase 1, which steers the flux of carbon towards C-24 alkylsterols and in doing so lowers cholesterol biosynthesis [PMID 10852933, 12226510, 12692338], and the sterol side chain reductase (SSR2), which has been shown to form respective precursor and cholesterol by reducing the side chain of cycloartenol and desmosterol [PMID 25217510]. Using the human 24-dehydrocholesterol reductase (HS03985) [PMID 11519011] as probe and performing BLAST searches against the potato unigene database [PMID 11125077] and the tomato database [PMID 20935049] resulted in the identification of cDNA's (SSR2) that encoded sterol side chain reductases able to carry out the reduction of cycloartenol and desmosterol to form cycloartanol and cholesterol, respectively [PMID 25217510]. The G18C3-13 cDNA of tomato was then used to identify the entire set of cholesterogenesis genes in Solanum lycopersicum and Nicotiana benthamiana and this information lead to the entire reaction sequence required for the biosynthesis of cholesterol in plants [PMID 28005066, 26876023]. It was found that the enzymes of this pathway are often promiscuous and are active in related pathways such as phytosterol biosynthesis (plants). This is in accordance with the evolutionary 'patchwork' hypothesis, proposing that ancestral enzymes with low substrate specificity develop narrower specificities through duplication and diversification over time, which eventually results in the genesis of new pathways with enzymes of new catalytic properties [PMID 4207200, 26276843]. This is exemplified by the C4-demethylation complex formed by sterol methyl oxidases (SMO's), 3β-hydroxysteroid dehydrogenase/C4-decarboxylase (3βHSD), and 3-oxosteroid reductase (SDR) [PMID 8031136, 21902244, 21147141]. In tomato and Nicotiana benthamiana SMO3 and 4 encode proteins that are specific for cholesterol biosynthesis, whereas SMO1 and 2 encode proteins that catalyze reactions in phytosterol biosynthesis (plants). Since both groups of SMO's participate in a multi-enzyme complexes with the same promiscuous 3βHSD and SDR proteins, the specificity of the SMO component determines in what pathway, cholesterol biosynthesis (plants, early side-chain reductase) or phytosterol biosynthesis (plants), those enzyme complexes operate [PMID 28005066, 26876023].
